Tiletamine
Rattus norvegicus, Comparative Toxicogenomics Database, MeSH D013992

Tiletamine results in increased expression of mRNA:
- Prkaa2, Stk11 (PMID 28343145)

Tiletamine results in decreased expression of mRNA:
- Eif4ebp1 (PMID 28343145)

Tiletamine results in decreased phosphorylation of protein:
- Eif4ebp1 (PMID 28343145)

Tiletamine results in increased phosphorylation of protein:
- Stk11 (PMID 28343145)

Interactions in context:
- [Tiletamine co-treated with Xylazine co-treated with Tramadol] results in increased expression of PRKAA1 mRNA (PMID 31276069)
- [Tiletamine co-treated with Xylazine co-treated with Tramadol] results in increased expression of PRKAA2 mRNA (PMID 31276069)
